Organism: Homo sapiens
Source: miRTarBase
Content: experimentally tested microRNA to target interactions; genes are those of the organism named

Weak evidence from HITS-CLIP, PMID 19536157 (8):
BFAR, CRAMP1, DNAJC11, KLHL36, NFATC2IP, SKOR1, STARD8, ULK2

Weak evidence from HITS-CLIP, PMID 23313552 (4):
ABHD18, ATP1B3, MLEC, PRICKLE4

Weak evidence from HITS-CLIP, PMID 23706177 (1):
BLOC1S3

Weak evidence from HITS-CLIP, PMID 23824327 (9):
CRISP1 EMC1 TMEM170B PDE11A SPINDOC HAUS5 CAPZA2 ZNF724 SLC38A7

Weak evidence from HITS-CLIP, PMID 24374217 (8):
- ELP1 (elongator acetyltransferase complex subunit 1)
- GIGYF1 (GRB10 interacting GYF protein 1)
- SLC39A6 (solute carrier family 39 member 6)
- ALCAM (activated leukocyte cell adhesion molecule)
- TMED4 (transmembrane p24 trafficking protein 4)
- HABP4 (hyaluronan binding protein 4)
- COL5A3 (collagen type V alpha 3 chain)
- PCNX3 (pecanex 3)

Weak evidence from HITS-CLIP, PMID 24906430 (1):
CDK15

Weak evidence from HITS-CLIP, PMID 27418678 (1):
TNIP3

Weak evidence from PAR-CLIP, PMID 20371350 (6):
- DMRT2 (doublesex and mab-3 related transcription factor 2)
- ENTPD4 (ectonucleoside triphosphate diphosphohydrolase 4)
- PPIC (peptidylprolyl isomerase C)
- SLC37A4 (solute carrier family 37 member 4)
- TRIM38 (tripartite motif containing 38)
- PIGP (phosphatidylinositol glycan anchor biosynthesis class P)

Weak evidence from PAR-CLIP, PMID 21572407 (2):
- LIN28B (lin-28 RNA binding posttranscriptional regulator B)
- RBBP6 (RB binding protein 6, ubiquitin ligase)

Weak evidence from PAR-CLIP, PMID 22012620 (2):
YWHAE, ZNF552

Weak evidence from PAR-CLIP, PMID 22291592 (1):
- NUP42 (nucleoporin 42)

Weak evidence from PAR-CLIP, PMID 23446348 (2):
SGPL1 VPS8

Weak evidence from PAR-CLIP, PMID 23592263 (16):
- POTEG (POTE ankyrin domain family member G)
- POTEM (POTE ankyrin domain family member M)
- CRB1 (crumbs cell polarity complex component 1)
- AMER1 (APC membrane recruitment protein 1)
- CEBPD (CCAAT enhancer binding protein delta)
- MIGA2 (mitoguardin 2)
- PPIA (peptidylprolyl isomerase A)
- PEG10 (paternally expressed 10)
- SF3B3 (splicing factor 3b subunit 3)
- CRTC2 (CREB regulated transcription coactivator 2)
- MTRF1L (mitochondrial translation release factor 1 like)
- CNNM4 (cyclin and CBS domain divalent metal cation transport mediator 4)
- FRMPD3 (FERM and PDZ domain containing 3)
- DDX39B (DExD-box helicase 39B)
- BBC3 (BCL2 binding component 3)
- PRRT2 (proline rich transmembrane protein 2)

Weak evidence from PAR-CLIP, PMID 24398324 (3):
EPHB4 USP53 FZD6

Weak evidence from PAR-CLIP, PMID 26701625 (11):
CCND1, CDKN1A, KPNA6, MBD3, MTSS2, NUP62, PLEC, SGMS1, SIRPA, TTLL12, ZNF609

Weak evidence from PAR-CLIP, PMID 27292025 (7):
ANKFY1, GEN1, NDST3, RHOF, RPL14, WDR17, ZNF394

microRNA: hsa-miR-323a-5p
